Mir101a (MGI:MGI:2676803)
Organism: Mus musculus
Type: Gene Ontology causal activity model

Annotated activities:
- Mir101a acts causally upstream of or within long-term synaptic potentiation [expression pattern: PMID 25858512]
- Mir101a acts causally upstream of or within miRNA-mediated post-transcriptional gene silencing [sequence orthology: PMID 23390134]
- Mir101a acts causally upstream of or within cellular response to amino acid stimulus (occurs in liver) [direct assay: PMID 20548288]
Other statements:
- Mir101a (located in synapse) [direct assay: PMID 23390134]
- Mir101a (part of RISC complex) [direct assay: PMID 23185045]